Reaction: H(+) + acetate + 5-(4-hydroxy-but-1-ynyl)-2,2'-bithiophene = 5-(4-acetoxybut-1-ynyl)-2,2'-bithiophene + H2O
Mass and charge balanced.

The same reaction in each source database:
- KEGG: 5-(4-Acetoxybut-1-ynyl)-2,2'-bithiophene + H2O <=> 5-(4-Hydroxybut-1-ynyl)-2,2'-bithiophene + Acetate
- MetaCyc: H2O + 5-(4-acetoxybut-1-ynyl)-2-2'-bithiophene => H+ + acetate + 5-(4-hydroxybut-1-ynyl)-2,2'-bithiophene
- Rhea: 5-(4-acetoxybut-1-ynyl)-2,2'-bithiophene + H2O = 5-(4-hydroxy-but-1-ynyl)-2,2'-bithiophene + acetate + H(+)
- ModelSEED: H2O + 5-(4-Acetoxybut-1-ynyl)-2,2'-bithiophene = Acetate + H+ + 5-(4-Hydroxybut-1-ynyl)-2,2'-bithiophene

Names: 5-(4-acetoxybut-1-ynyl)-2,2'-bithiophene O-acetylhydrolase; 5-(4-Acetoxybut-1-ynyl)-2,2'-bithiophene O-acetylhydrolase; 5-(4-acetoxy-1-butynyl)-2,2'-bithiophene:acetate esterase; R04490; acetoxybutynylbithiophene deacetylase; acetoxybutynylbithiophene esterase
EC numbers: 3.1.1.54 (acetoxybutynylbithiophene deacetylase)
Source identifiers: KEGG R04490, MetaCyc 3.1.1.54-RXN, Rhea 11548, ModelSEED rxn03098
MetaNetX MNXR108922
